benzoylhydrazine
Anopheles gambiae, Comparative Toxicogenomics Database, MeSH C006712

Benzoylhydrazine analog results in increased expression of mRNA:
- HR3 (PMID 23208761)
